SynGO synapse annotation of Nrxn2
Organism: Mus musculus
Type: Gene Ontology causal activity model
Rationale: Nrxn2 is a transsynaptic adhesion molecule involved in synapse formation and specification (PMID:29100073). In absence of imaging data that confirms subcellular localization of Nrxn2 specifically (CC evidence and annotations are available for Nrxn-1 and -3), this annotations infers from functional studies on the role of Nrxn2 in synapse assembly (PMID:36608123) and pulldown assays that Nrxn2 is localized at the presynaptic active zone membrane. Figure 4: pulldowns of postsynaptic receptor proteins NL1B (neuroligin-1), NL3A2 (neuroligin-3) and LRRTM2 in mouse brain extracts yield neurexins 1, 2 and 3 (detection by SRM mass-spectrometry). This confirms the direct interaction of Nrxn2 with postsynaptic receptors.. Experimental description: "Absolute amounts of NRX1,2,3, N-cadherin, and PSD95 in synaptic protein enriched fractions from whole brain of P30 mice."

Annotated activities:
1. activity of Nrxn2 [author statement without traceable support, direct assay, immunodetection assay: PMID 36961922]
   occurs in: presynaptic active zone membrane [PMID 36961922]

Gene products: Nrxn2